Operon: cbl
Species: Escherichia coli K-12 MG1655
Database: RegulonDB 14.5
Location: 2059964-2060914, reverse strand
Promoter sequences: the transcription start is the capital letter

Genes in order:
1. cbl (b1987): DNA-binding transcriptional activator Cbl

Transcription units:
- cbl, from promoter cblp (sigma70), start -27 from cbl, sequence tggaataagatgcgggtttttattatttgttatgccgggcattagactttaacaataacgGgaaatctgaactgcccggag; activated by CysB-O-acetyl-L-serine. Strong evidence, PMID 8529872, 31992590.
